NPAS3 (neuronal PAS domain protein 3)
Homo sapiens, CollecTRI

Content: signed transcription factor to target gene interactions collected from curated and text-mined resources

Targets with no sign in the literature, counted as activated by default (1):
- VGF (VGF nerve growth factor inducible): TRRUST; PMID 21709683
